Organism: Homo sapiens
Assembly: Heterotetramer

Components:
FARSB (Phenylalanine--tRNA ligase beta subunit, UniProt Q9NSD9), 2 copies
FARSA (Phenylalanine--tRNA ligase alpha subunit, UniProt Q9Y285), 2 copies

Disease: Brain calcification, Rajab type [MONDO:0100215]: a rare, inherited disorder characterized by widespread calcifications of basal ganglia and cortex, developmental delay, small stature, retinopathy and microcephaly. The absence of progressive deterioration of the neurological functions is characteristic of the disease.
EC: 6.1.1.20
Rhea reactions: RHEA:19413
PDB structures: 3l4g
Evidence: physical interaction evidence used in manual assertion (ECO:0000353); intact:EBI-15842069
References: PMID 20223217

Complex: Phenylalanyl-tRNA synthetase complex
Complex Portal accession: CPX-2208
Also called: Cytoplasmic PheRS complex; Cytosolic phenylalanyl-tRNA Synthetase complex; Aminoacyl-tRNA(Phe) synthetase

Aminoacyl-tRNA synthetase that catalyses the esterification of phenylalanine to its cognate tRNA with the concomitant hydrolysis of ATP. The activated amino acid is transferred to the 2-OH group of a phenylalanine-accepting tRNA.

Properties: Heterotetramer formed by two alpha-beta heterodimers with the core formed by the catalytic modules from the alpha subunits and the catalytic-like modules from the beta subunits. The alpha subunit binds tRNA(Phe) via its three N-terminal DNA-binding domains.

Gene Ontology: tRNA binding (GO:0000049); ATP binding (GO:0005524); phenylalanine-tRNA ligase activity (GO:0004826); phenylalanyl-tRNA aminoacylation (GO:0006432); phenylalanine-tRNA ligase complex (GO:0009328); cytoplasm (GO:0005737)